Pathway: protein lipoylation via endogenous pathway
Organism: Actinobacillus pleuropneumoniae serotype 3 (strain JL03)

Class: Protein modification

Sub-pathway: protein N(6)-(lipoyl)lysine from octanoyl-[acyl-carrier-protein]
Step 1 of 2: Octanoyltransferase, gene lipB (APJL_1627), UniProt B0BRS0, EC 2.3.1.181
  octanoyl-[ACP] + L-lysyl-[protein] = N(6)-octanoyl-L-lysyl-[protein] + holo-[ACP] + H(+) [RHEA:17665]
  Location: Cytoplasm
  Evidence for the pathway: by sequence model
Step 2 of 2: Lipoyl synthase, gene lipA (APJL_1626), UniProt B0BRR9, EC 2.8.1.8
  [[Fe-S] cluster scaffold protein carrying a second [4Fe-4S](2+) cluster] + N(6)-octanoyl-L-lysyl-[protein] + 2 oxidized [2Fe-2S]-[ferredoxin] + 2 S-adenosyl-L-methionine + 4 H(+) = [[Fe-S] cluster scaffold protein] + N(6)-[(R)-dihydrolipoyl]-L-lysyl-[protein] + 4 Fe(3+) + 2 hydrogen sulfide + 2 5'-deoxyadenosine + 2 L-methionine + 2 reduced [2Fe-2S]-[ferredoxin] [RHEA:16585]
  Cofactors: [4Fe-4S] cluster
  Location: Cytoplasm
  Evidence for the pathway: by sequence model
